An enzyme

Reaction:
UDP-N-acetyl-alpha-D-mannosamine + N-acetyl-alpha-D-glucosaminyl-diphospho-ditrans,octacis-undecaprenol = UDP + N-acetyl-beta-D-mannosaminyl-(1->4)-N-acetyl-alpha-D-glucosaminyl-diphospho-ditrans,octacis-undecaprenol

Reactions in KEGG:
UDP-N-acetyl-D-mannosamine + N-Acetyl-alpha-D-glucosaminyl-diphospho-ditrans,octacis-undecaprenol <=> N-Acetyl-beta-D-mannosaminyl-(1->4)-N-acetyl-alpha-D-glucosaminyl-diphospho-ditrans,octacis-undecaprenol + UDP (R06129)
UDP-N-acetyl-D-mannosamine + N-Acetyl-D-glucosaminyldiphosphoundecaprenol <=> UDP + N-Acetyl-beta-D-mannosaminyl-1,4-N-acetyl-D-glucosaminyldiphosphoundecaprenol (R05566)

Substrates:
UDP-N-acetyl-alpha-D-mannosamine; N-acetyl-alpha-D-glucosaminyl-diphospho-ditrans,octacis-undecaprenol

Products:
UDP; N-acetyl-beta-D-mannosaminyl-(1->4)-N-acetyl-alpha-D-glucosaminyl-diphospho-ditrans,octacis-undecaprenol

Pathways:
Teichoic acid biosynthesis (map00552)

This enzyme is N-acetylglucosaminyldiphosphoundecaprenol N-acetyl-beta-D-mannosaminyltransferase.
EC 2.4.1.187
Class: Transferases > Glycosyltransferases > Hexosyltransferases
Systematic name: UDP-N-acetyl-alpha-D-mannosamine:N-acetyl-alpha-D-glucosaminyldiphospho-ditrans,octacis-undecaprenol 4-beta-N-acetylmannosaminyltransferase (configuration-inverting)
Also called: uridine diphosphoacetyl-mannosamineacetylglucosaminylpyrophosphorylundecaprenol acetylmannosaminyltransferase; N-acetylmannosaminyltransferase; UDP-N-acetylmannosamine:N-acetylglucosaminyl diphosphorylundecaprenol N-acetylmannosaminyltransferase; UDP-N-acetyl-D-mannosamine:N-acetyl-beta-D-glucosaminyldiphosphoundecaprenol beta-1,4-N-acetylmannosaminyltransferase; UDP-N-acetyl-D-mannosamine:N-acetyl-beta-D-glucosaminyldiphosphoundecaprenol 4-beta-N-acetylmannosaminyltransferase; tagA (gene name); tarA (gene name); UDP-N-acetyl-alpha-D-mannosamine:N-acetyl-beta-D-glucosaminyl-diphospho-ditrans,octacis-undecaprenol 4-beta-N-acetylmannosaminyltransferase

Comment:
Involved in the biosynthesis of teichoic acid linkage units in bacterial cell walls.

Orthologs:
N-acetylglucosaminyldiphosphoundecaprenol N-acetyl-beta-D-mannosaminyltransferase (tagA, tarA, K05946)

History:
EC 2.4.1.187 created 1992, modified 2016

References:
Murazumi N et al. Partial purification and properties of UDP-N-acetylmannosamine:N-acetylglucosaminyl pyrophosphorylundecaprenol N-acetylmannosaminyltransferase from Bacillus subtilis. J Biochem (Tokyo) 104:980-4 (1988) PMID:2977387
Ginsberg C et al. In vitro reconstitution of two essential steps in wall teichoic acid biosynthesis. ACS Chem Biol 1:25-8 (2006) PMID:17163636
Zhang YH et al. Acceptor substrate selectivity and kinetic mechanism of Bacillus subtilis TagA. Biochemistry 45:10895-904 (2006) PMID:16953575
